MIBiG BGC0000789: O-antigen

Organism: Escherichia coli (NCBI taxon 562)
Biosynthetic class: saccharide
Locus: DQ220292.1
Annotation: completeness unknown, quality questionable.

Compounds
O-antigen

Genes, in cluster order
wfaM (ABB29900.1; 259 aa, + strand): WfaM. predicted role: biosynthetic, additional; domains Glycos_transf_2
nnaD (ABB29901.1; 206 aa, + strand): NnaD
nnaB (ABB29902.1; 345 aa, + strand): NnaB
nnaC (ABB29903.1; 419 aa, + strand): NnaC
nnaA (ABB29904.1; 395 aa, + strand): NnaA. predicted role: biosynthetic, additional; domains Epimerase_2
wfaN (ABB29905.1; 335 aa, + strand): WfaN
wzy (ABB29906.1; 350 aa, + strand): Wzy
wzx (ABB29907.1; 397 aa, + strand): Wzx. predicted role: biosynthetic, additional; domains Polysacc_synt
wfaO (ABB29908.1; 356 aa, + strand): WfaO. predicted role: biosynthetic, additional; domains Glycos_transf_1

References: PMID 17072668